Combination therapy of cisplatin and RSK inhibitors
Cisplatin based therapy: the role of the mitogen activated protein kinase signaling pathway. Iman W. Achkar, et al. J Transl Med. 2018;16:96. PMC5896132, Fig. 3

Illustration of combination therapy of cisplatin and RSK inhibitors. Cisplatin causes DNA damage to cell resulting in p53 activation which in turn inhibits pro-survival signals that regress caspase activation. Inhibition of RSK by cisplatin and RSK inhibitors result in inhibition of pro-apoptotic signals there by increasing caspase activation leading to apoptosis. Combination therapy with cisplatin along with RSK inhibitors may result in better inhibition of cancer progression

Text mining of the figure suggests these Homo sapiens genes: CASP3, CASP10, CASP2, CASP5, CASP6, CASP4, CASP1, RPS6KA1, RPS6KA2, CASP14, RPS6KA4, CASP7, CASP8, CASP12, RPS6KB2, TP53, RPS6KA5, RPS6KA6, RPS6KB1, RPS6KA3, CASP9
